A KEGG reference pathway (all organisms)

[Reactions]
* Cyanamide => Urea. Reaction R00778: Urea <=> Cyanamide + H2O [EC 4.2.1.69]. Catalysed by cyanamide hydratase (DDI2_3, K06035). Genes: budding yeast DDI3, DDI2.
* Urea => CO2. Reaction R00131: Urea + H2O <=> CO2 + 2 Ammonia [EC 3.5.1.5]. Catalysed by urease (URE, K01427); urease subunit alpha (ureC, K01428); urease subunit beta (ureB, K01429); urease subunit gamma (ureA, K01430); urease subunit gamma/beta (ureAB, K14048). Genes: Arabidopsis URE.
* Urea => Urea-1-carboxylate. Reaction R00774: ATP + Urea + HCO3- <=> ADP + Orthophosphate + Urea-1-carboxylate [EC 6.3.4.6]. Catalysed by urea/guanidine carboxylase (uca, K01941); urea carboxylase / allophanate hydrolase (DUR1, K14541). Genes: budding yeast DUR12.
* Urea-1-carboxylate => CO2. Reaction R00005: Urea-1-carboxylate + H2O <=> 2 CO2 + 2 Ammonia [EC 3.5.1.54]. Catalysed by allophanate hydrolase (atzF, K01457); urea carboxylase / allophanate hydrolase (DUR1, K14541). Genes: budding yeast DUR12.
* Urea => HCO3-. Reaction R13420: Urea + 2 H2O <=> HCO3- + 2 Ammonia [EC 3.5.1.5]. Catalysed by urease (URE, K01427); urease subunit alpha (ureC, K01428); urease subunit beta (ureB, K01429); urease subunit gamma (ureA, K01430); urease subunit gamma/beta (ureAB, K14048). Genes: Arabidopsis URE.
* Atrazine => Hydroxyatrazine. Reaction R05558: Atrazine + H2O <=> Hydroxyatrazine + Hydrochloric acid [EC 3.8.1.8]. Catalysed by atrazine chlorohydrolase (atzA, K05394).
* Hydroxyatrazine => N-Isopropylammelide. Reaction R05559: Hydroxyatrazine + H2O <=> N-Isopropylammelide + Ethylamine [EC 3.5.4.43]. Catalysed by hydroxydechloroatrazine ethylaminohydrolase (atzB, K03382).
* N-Isopropylammelide => Cyanuric acid. Reaction R05560: N-Isopropylammelide + H2O <=> Cyanuric acid + Isopropylamine [EC 3.5.4.42]. Catalysed by N-isopropylammelide isopropylaminohydrolase (atzC, K08710).
* Cyanuric acid => 1-Carboxybiuret. Reaction R12332: Cyanuric acid + H2O <=> 1-Carboxybiuret [EC 3.5.2.15]. Catalysed by cyanuric acid amidohydrolase (atzD, K03383).
* 1-Carboxybiuret => Urea-1,3-dicarboxylate. Reaction R12333: 1-Carboxybiuret + H2O <=> Urea-1,3-dicarboxylate + Ammonia [EC 3.5.1.131]. Catalysed by 1-carboxybiuret hydrolase (atzE, K19837).
* Urea-1,3-dicarboxylate => Urea-1-carboxylate. Reaction R12334: Urea-1,3-dicarboxylate <=> Urea-1-carboxylate + CO2.
* 1-Carboxybiuret => Biuret. Reaction R12335: 1-Carboxybiuret <=> Biuret + CO2. Non-enzymatic.
* Biuret => Urea-1-carboxylate. Reaction R05563: Biuret + H2O <=> Urea-1-carboxylate + Ammonia [EC 3.5.1.84]. Catalysed by biuret amidohydrolase (biuH, K23359).
* Atrazine => Deisopropylatrazine. Reaction R05564: 2 Atrazine + Oxygen <=> 2 Deisopropylatrazine + 2 Acetone [EC 1.14.15.-].
* Deisopropylatrazine => Deisopropyldeethylatrazine. Reaction R05567: 2 Deisopropylatrazine + Oxygen <=> 2 Deisopropyldeethylatrazine + 2 Acetaldehyde [EC 1.14.15.-].
* Deisopropyldeethylatrazine => 2-Chloro-4-hydroxy-6-amino-1,3,5-triazine. Reaction R05569: Deisopropyldeethylatrazine + H2O <=> 2-Chloro-4-hydroxy-6-amino-1,3,5-triazine + Ammonia [EC 3.8.1.8]. Catalysed by atrazine chlorohydrolase (atzA, K05394).
* 2-Chloro-4-hydroxy-6-amino-1,3,5-triazine => Ammelide. Reaction R06966: 2-Chloro-4-hydroxy-6-amino-1,3,5-triazine + H2O <=> Ammelide + Hydrochloric acid [EC 3.5.4.43]. Catalysed by hydroxydechloroatrazine ethylaminohydrolase (atzB, K03382).
* Ammelide => Cyanuric acid. Reaction R06967: Ammelide + H2O <=> Cyanuric acid + Ammonia [EC 3.5.4.42]. Catalysed by N-isopropylammelide isopropylaminohydrolase (atzC, K08710).
* Deisopropylatrazine => Deisopropylhydroxyatrazine. Reaction R05572: Deisopropylatrazine + H2O <=> Deisopropylhydroxyatrazine + Hydrochloric acid [EC 3.8.1.-].
* Deisopropylhydroxyatrazine => N-Ethylammelide. Reaction R05574: Deisopropylhydroxyatrazine + H2O <=> N-Ethylammelide + Ammonia [EC 3.5.4.-].
* N-Ethylammelide => Cyanuric acid. Reaction R05573: N-Ethylammelide + H2O <=> Cyanuric acid + Ethylamine [EC 3.5.4.-].
* Atrazine => Deethylatrazine. Reaction R05565: 2 Atrazine + Oxygen <=> 2 Deethylatrazine + 2 Acetaldehyde [EC 1.14.15.-].
* Deethylatrazine => Deisopropyldeethylatrazine. Reaction R05568: 2 Deethylatrazine + Oxygen <=> 2 Deisopropyldeethylatrazine + 2 Acetone [EC 1.14.15.-].
* Melamine => Ammeline. Reaction R06968: Melamine + H2O <=> Ammeline + Ammonia [EC 3.5.4.45, 3.8.1.8]. Catalysed by atrazine chlorohydrolase (atzA, K05394); melamine deaminase (triA, K21593).
* Ammeline => Ammelide. Reaction R06969: Ammeline + H2O <=> Ammelide + Ammonia [EC 3.5.4.45]. Catalysed by melamine deaminase (triA, K21593).
* Cyromazine => N-Cyclopropylammeline. Reaction R06970: Cyromazine + H2O <=> N-Cyclopropylammeline + Ammonia [EC 3.5.4.-].
* N-Cyclopropylammeline => N-Cyclopropylammelide. Reaction R06971: N-Cyclopropylammeline + H2O <=> N-Cyclopropylammelide + Ammonia [EC 3.5.4.-].
* N-Cyclopropylammelide => Cyanuric acid. Reaction R06972: N-Cyclopropylammelide + H2O <=> Cyanuric acid + Cyclopropylamine [EC 3.5.4.-].
* Reaction R13625: Guanylurea + H2O <=> Guanidine + Ammonia + CO2 [EC 3.5.1.139]. Catalysed by guanylurea hydrolase (guuH, K28690).
* Reaction R13626: ATP + Guanidine + HCO3- <=> ADP + Orthophosphate + Carboxyguanidine [EC 6.3.4.26]. Catalysed by urea/guanidine carboxylase (uca, K01941).
* Reaction R13628: Carboxyguanidine + H2O <=> Urea-1-carboxylate + Ammonia [EC 3.5.1.140]. Catalysed by carboxyguanidine deiminase (cgdA, K28692); carboxyguanidine deiminase (cgdB, K28693).
* Reaction R13636: Triuret + H2O <=> 1-Carboxybiuret + Ammonia [EC 3.5.2.-]. Catalysed by triuret hydrolase (trtA, K28691).

[Other compounds on the map]
* Guanidine (C17349)
* Guanylurea (C23126)
* Carboxyguanidine (C23127)
* Triuret (C23132)

This pathway is Atrazine degradation.
KEGG reference pathway map00791
Class: Metabolism > Xenobiotics biodegradation and metabolism

[Cross-references]
* UMBBD: atr cya cnm cpm
* GO: 0019381

[References]
* Shapir N et al. Purification and characterization of TrzF: biuret hydrolysis by allophanate hydrolase supports growth. Appl Environ Microbiol 72:2491-5 (2006) doi:10.1128/AEM.72.4.2491-2495.2006
* Cheng G et al. Allophanate hydrolase, not urease, functions in bacterial cyanuric acid metabolism. Appl Environ Microbiol 71:4437-45 (2005) doi:10.1128/AEM.71.8.4437-4445.2005
* Li J et al. Two duplicated genes DDI2 and DDI3 in budding yeast encode a cyanamide hydratase and are induced by cyanamide. J Biol Chem 290:12664-75 (2015) doi:10.1074/jbc.M115.645408
* PubMed ids linked to this entry: 16085834, 16597948, 25847245
